MNXR196533: reaction in the MetaNetX namespace

Reaction: acetylpyruvate + H(+) + acetate = 2,4,6-trioxoheptanoate + H2O
Mass and charge balanced.
Compounds:
- acetylpyruvate (MNXM1369321; chebi:15360), C5H5O4, charge -1, SMILES CC(=O)CC(=O)C(=O)[O-]
- H(+) (MNXM1; mnx:PROTON), H, charge 1, SMILES [H+]
- acetate (MNXM26; chebi:30089), C2H3O2, charge -1, SMILES CC(=O)[O-]
- 2,4,6-trioxoheptanoate (MNXM1372605; chebi:19338), C7H7O5, charge -1, SMILES CC(=O)CC(=O)CC(=O)C(=O)[O-]
- H2O (WATER; mnx:WATER), H2O, charge 0, SMILES [H]O[H]
EC numbers: 3.7.1.M3

The same reaction in each source database:
- MetaCyc R306-RXN: 2,4,6-trioxoheptanoate + H2O => acetylpyruvate + acetate + H+
